Type: protein
Organism: Homo sapiens

Targets:
- [this protein] down-regulates the activity of RNMT by binding. PMID 26942677
- [this protein] up-regulates the activity of IRF3 by relocalization. PMID 32979938

Regulator: KPNA2
Identifier: P52292
Protein name: Importin subunit alpha-1